Equation: 13-deoxydaunorubicin + NADPH + O2 + H(+) = 13-dihydrodaunorubicin + NADP(+) + H2O
Left side:
- 13-deoxydaunorubicin [13-deoxydaunorubicin(1+)]: CHEBI:75297; formula C27H32NO9, charge 1; SMILES CC[C@]1(O)Cc2c(O)c3c(c(O)c2[C@@H](O[C@H]2C[C@H]([NH3+])[C@H](O)[C@H](C)O2)C1)C(=O)c1c(OC)cccc1C3=O
- NADPH [NADPH(4−)]: CHEBI:57783; formula C21H26N7O17P3, charge -4; SMILES NC(=O)C1=CN([C@@H]2O[C@H](COP(=O)([O-])OP(=O)([O-])OC[C@H]3O[C@@H](n4cnc5c(N)ncnc54)[C@H](OP(=O)([O-])[O-])[C@@H]3O)[C@@H](O)[C@H]2O)C=CC1
- O2 [dioxygen]: CHEBI:15379; formula O2, charge 0; SMILES O=O
- H(+) [hydron]: CHEBI:15378; formula H, charge 1; SMILES [H+]
Right side:
- 13-dihydrodaunorubicin [13-dihydrodaunorubicin(1+)]: CHEBI:75296; formula C27H32NO10, charge 1; SMILES COc1cccc2c1C(=O)c1c(O)c3c(c(O)c1C2=O)C[C@@](O)(C(C)O)C[C@@H]3O[C@H]1C[C@H]([NH3+])[C@H](O)[C@H](C)O1
- NADP(+) [NADP(3−)]: CHEBI:58349; formula C21H25N7O17P3, charge -3; SMILES NC(=O)c1ccc[n+]([C@@H]2O[C@H](COP(=O)([O-])OP(=O)([O-])OC[C@H]3O[C@@H](n4cnc5c(N)ncnc54)[C@H](OP(=O)([O-])[O-])[C@@H]3O)[C@@H](O)[C@H]2O)c1
- H2O [water]: CHEBI:15377; formula H2O, charge 0; SMILES O
Reaction SMILES (left to right): CC[C@]1(O)CC2=C(C(O)=C3C(=O)C4=C(OC)C=CC=C4C(=O)C3=C2O)[C@@H](O[C@H]2C[C@H]([NH3+])[C@H](O)[C@H](C)O2)C1.NC(=O)C1=CN([C@@H]2O[C@H](COP(=O)([O-])OP(=O)([O-])OC[C@H]3O[C@@H](N4C=NC5=C4N=CN=C5N)[C@H](OP(=O)([O-])[O-])[C@@H]3O)[C@@H](O)[C@H]2O)C=CC1.O=O.[H+]>>COC1=C2C(=O)C3=C(O)C4=C(C[C@@](O)(C(C)O)C[C@@H]4O[C@H]4C[C@H]([NH3+])[C@H](O)[C@H](C)O4)C(O)=C3C(=O)C2=CC=C1.NC(=O)C1=CC=C[N+]([C@@H]2O[C@H](COP(=O)([O-])OP(=O)([O-])OC[C@H]3O[C@@H](N4C=NC5=C4N=CN=C5N)[C@H](OP(=O)([O-])[O-])[C@@H]3O)[C@@H](O)[C@H]2O)=C1.[H]O[H]
Status: approved, chemically balanced.

Enzymes curated in Swiss-Prot (3 proteins, 3 organisms):
- Streptomyces peucetius: doxA (Q9ZAU3; experimental; PMID:9864344)
- Streptomyces peucetius subsp. caesius: doxA (Q93MI2; experimental; PMID:5365804)
- Streptomyces sp. (strain C5): doxA (Q59971; experimental; PMID:11463295, PMID:8655530, PMID:9098063, PMID:9864343)

Literature: PMID:9864343, PMID:11463295, PMID:9098063

Enzyme classification: EC 1.14.13.181, 13-deoxydaunorubicin hydroxylase
Cross-references: MetaCyc RXN-14829; KEGG R06688
Rhea entry RHEA:37851.
